mixed acid fermentation

Organisms with evidence: Escherichia coli K-12 substr. MG1655
Source: MetaCyc

Steps:
1. H+ + phosphoenolpyruvate + ADP => pyruvate + ATP (EC 2.7.1.40; PEPDEPHOS-RXN)
   enzyme: pyruvate kinase, gene not recorded (protein pyruvate kinase α subunit + pyruvate kinase β subunit); cofactors: K+, Mg2+; activated by D-gluconate 6-phosphate (allosteric); inhibited by oxalate, 2-oxoglutarate, citrate
   enzyme: pyruvate kinase, gene not recorded (protein pyruvate kinase subunit); activated by Co2+ (allosteric), Mn2+ (allosteric), Mg2+ (allosteric), phosphoenolpyruvate (allosteric)
   enzyme: pyruvate kinase, gene not recorded (protein pyruvate kinase subunit); cofactors: K+, Mg2+; inhibited by β-D-fructose 1,6-bisphosphate, L-glutamate (allosteric), ATP (allosteric)
   enzyme: pyruvate kinase [Escherichia coli], encoded by pykF (b1676); cofactors: K+, Mg2+; activated by Ca2+, β-D-fructose 1,6-bisphosphate (allosteric), PTSH-MONOMER (allosteric); inhibited by ATP, Ca2+, GTP, succinyl-CoA; located in cytosol
   enzyme: pyruvate kinase [Synechococcus elongatus], encoded by pyk (Q31S39)
   enzyme: pyruvate kinase, gene not recorded (protein pyruvate kinase subunit); activated by Mg2+ (allosteric), Mn2+ (allosteric), β-D-fructose 1,6-bisphosphate (allosteric), ammonium (allosteric), K+ (allosteric); inhibited by phosphate (allosteric)
   enzyme: pyruvate kinase [Lactococcus lactis], encoded by pyk (LL1332); cofactors: Mg2+; activated by β-D-fructose 1,6-bisphosphate (allosteric)
   enzyme: pyruvate kinase [Homo sapiens], encoded by PKLR (P30613)
   enzyme: pyruvate kinase, gene not recorded; cofactors: K+, Mg2+; activated by L-aspartate (allosteric); inhibited by L-glutamate (allosteric), rutin, oxalate, quercetin
   enzyme: pyruvate kinase [Escherichia coli], encoded by pykA (b1854); cofactors: K+, Mg2+; activated by D-ribose 5-phosphate, AMP (allosteric), D-glucose 6-phosphate; inhibited by phosphate (noncompetitive); located in cytosol
   enzyme: pyruvate kinase [Thermotoga maritima], encoded by pyk (TM_0208)
   enzyme: pyruvate kinase, gene not recorded (protein pyruvate kinase subunit); cofactors: K+, Mg2+; activated by L-aspartate, CMP (allosteric), GMP, AMP, phosphate, L-tryptophan, GDP, 3-phospho-D-glycerate, UDP (allosteric); inhibited by oxalate (competitive), ATP (competitive), fumarate, ATP (noncompetitive), oxalate (noncompetitive), Ni2+, Ca2+, citrate
   enzyme: pyruvate kinase [Homo sapiens], encoded by PKM2 (P14618); located in cytosol
   enzyme: pyruvate kinase, gene not recorded
   enzyme: pyruvate kinase, gene not recorded; cofactors: Mn2+, Mg2+; activated by glucose-1,6-bisphosphate, β-D-fructose 1,6-bisphosphate, cyclic-AMP; inhibited by ADP, ATP, L-alanine (allosteric), Ca2+
   enzyme: pyruvate kinase [Thermoproteus tenax], encoded by pyk
   enzyme: pyruvate kinase [Pyrococcus furiosus], encoded by PF1188
   enzyme: pyruvate kinase [Streptococcus sanguinis], encoded by pykF
2. pyruvate + coenzyme A <=> formate + acetyl-CoA (EC 2.3.1.54; PYRUVFORMLY-RXN)
   enzyme: pyruvate formate lyase, gene not recorded; activated by pyruvate formate lyase activating enzyme
   enzyme: pyruvate formate-lyase [Streptococcus mutans], encoded by pfl (SMU_402); inhibited by glycerone phosphate, D-glyceraldehyde 3-phosphate
   enzyme: pyruvate formate-lyase, gene not recorded (protein activated 2-ketobutyrate formate-lyase / pyruvate formate-lyase 4)
   enzyme: pyruvate formate-lyase [Escherichia coli], encoded by pflB (b0903); inhibited by phosphinate (irreversible), methacrylate (irreversible), oxygen (irreversible); located in cytosol
   enzyme: pyruvate formate-lyase [Clostridium pasteurianum], encoded by pfl (Q46266)
   enzyme: pyruvate formate-lyase [Escherichia coli], encoded by tdcE
   enzyme: pyruvate formate-lyase [Chlamydomonas reinhardtii], encoded by PFL1 (A8HMX2); located in mitochondrion, chloroplast
3. phosphoenolpyruvate + hydrogencarbonate => phosphate + oxaloacetate (EC 4.1.1.31; PEPCARBOX-RXN)
   enzyme: phosphoenolpyruvate carboxylase, gene not recorded
   enzyme: phosphoenolpyruvate carboxylase [Arabidopsis thaliana], encoded by PPC3 (At3g14940); located in cytosol
   enzyme: phosphoenolpyruvate carboxylase, gene not recorded; cofactors: Mg2+; activated by β-D-glucose 6-phosphate (allosteric), glycine (allosteric); inhibited by (S)-malate (allosteric), L-aspartate (allosteric)
   enzyme: phosphoenolpyruvate carboxylase [Methanothermobacter thermautotrophicus], encoded by ppcA (MTH_943); activated by Mg2+ (allosteric); inhibited by GTP, L-aspartate, ATP, potassium chloride, sodium chloride, ADP
   enzyme: phosphoenolpyruvate carboxylase [Methylobacterium extorquens], encoded by ppcA (MexAM1_META1p1732)
   enzyme: phosphoenolpyruvate carboxylase, gene not recorded; activated by phosphate
   enzyme: phosphoenolpyruvate carboxylase [Escherichia coli], encoded by ppc (b3956); cofactors: Mg2+; activated by dioxane, acetyl-CoA (allosteric), β-D-fructose 1,6-bisphosphate (allosteric), GTP (allosteric), CDP, CMP, an alcohol; inhibited by L-aspartate (allosteric), (S)-malate (allosteric), (RS)-phosphomalate, phospholactate (competitive); located in cytosol
   enzyme: phosphoenolpyruvate carboxylase [Zea mays], encoded by pep1; located in cytoplasm
4. acetyl-CoA + H2O + oxaloacetate => citrate + coenzyme A + H+ (EC 2.3.3.3, 2.3.3.16, 2.3.3.1; CITSYN-RXN)
   enzyme: citrate synthase [Escherichia coli], encoded by gltA (b0720); activated by acetyl-CoA (allosteric), K+, ADP-D-ribose; inhibited by 2-oxoglutarate (allosteric), adenosine 3'-monophosphate (competitive), carboxymethyl-CoA, NADH (allosteric), propanoyl-CoA; located in cytosol
   enzyme: citrate synthase, gene not recorded
   enzyme: citrate synthase [Mycobacterium tuberculosis], encoded by gltA2 (Rv0896)
   enzyme: citrate synthase [Daucus carota], encoded by CS (O80433); located in mitochondrion
   enzyme: citrate synthase [Acetobacter aceti], encoded by aarA (P20901)
   enzyme: citrate synthase [Saccharomyces cerevisiae], encoded by CIT3 (YPR001W)
   enzyme: citrate synthase [Helicobacter pylori], encoded by gltA (HP_0026)
   enzyme: citrate synthase [Escherichia coli], encoded by prpC (b0333); located in cytosol
   enzyme: citrate synthase [Haloarcula marismortui], encoded by citZ (Q5UZI9)
   enzyme: citrate synthase [Homo sapiens], encoded by CS (O75390)
   enzyme: citrate synthase [Arabidopsis thaliana], encoded by CSY4 (At2g44350); located in mitochondrion
   follows step 2
5. citrate <=> cis-aconitate + H2O (EC 4.2.1.3; ACONITATEDEHYDR-RXN)
   enzyme: citrate dehydratase [Homo sapiens], encoded by ACO2 (Q99798); located in mitochondrial lumen
   enzyme: aconitase [Aspergillus terreus], encoded by Aco (O74699); located in mitochondrial lumen
   enzyme: aconitate hydratase [Salmonella enterica], encoded by acnB (STM0158), acnA (STM1712)
   enzyme: citrate hydro-lyase [Escherichia coli], encoded by acnB (b0118); cofactors: a [4Fe-4S] iron-sulfur cluster; located in cytosol
   enzyme: citrate hydro-lyase (cis-aconitate-forming), gene not recorded (protein aconitase)
   enzyme: Cytoplasmic aconitate hydratase [Homo sapiens], encoded by ACO1 (P21399); located in cytosol
   enzyme: aconitase [Arabidopsis thaliana], encoded by ACO1 (At4g35830)
   enzyme: citrate hydro-lyase (cis-aconitate-forming) [Mycobacterium tuberculosis], encoded by acn (Rv1475c)
   enzyme: aconitate hydratase [Saccharomyces cerevisiae], encoded by ACO1 (YLR304C)
   enzyme: citrate hydro-lyase (cis-aconitate-forming) [Escherichia coli], encoded by acnA (b1276); cofactors: a [4Fe-4S] iron-sulfur cluster; located in cytosol
6. cis-aconitate + H2O <=> D-threo-isocitrate (EC 4.2.1.3; ACONITATEHYDR-RXN)
   enzyme: D-threo-isocitrate hydro-lyase (cis-aconitate-forming) [Mycobacterium tuberculosis], encoded by acn (Rv1475c)
   enzyme: D-threo-isocitrate hydro-lyase (cis-aconitate-forming) [Escherichia coli], encoded by acnA (b1276); cofactors: a [4Fe-4S] iron-sulfur cluster; located in cytosol
   enzyme: aconitate hydratase [Saccharomyces cerevisiae], encoded by ACO1 (YLR304C)
   enzyme: D-threo-isocitrate hydro-lyase [Escherichia coli], encoded by acnB (b0118); cofactors: a [4Fe-4S] iron-sulfur cluster; located in cytosol
   enzyme: aconitase [Arabidopsis thaliana], encoded by ACO1 (At4g35830)
   enzyme: aconitate hydratase [Homo sapiens], encoded by ACO1 (P21399); located in cytosol
   enzyme: D-threo-isocitrate hydro-lyase (cis-aconitate-forming), gene not recorded (protein aconitase)
   enzyme: aconitate hydratase [Homo sapiens], encoded by ACO2 (Q99798); located in mitochondrial lumen
7. D-threo-isocitrate + NADP+ <=> 2-oxoglutarate + CO2 + NADPH (EC 1.1.1.42; ISOCITDEH-RXN)
   enzyme: NADP+-dependent isocitrate dehydrogenase [Arabidopsis thaliana], encoded by cICDH (At1g65930)
   enzyme: isocitrate dehydrogenase [Homo sapiens], encoded by IDH2 (P48735), IDH1 (O75874)
   enzyme: isocitrate dehydrogenase [Azotobacter vinelandii], encoded by icd (P16100)
   enzyme: isocitrate dehydrogenase [Haloarcula marismortui], encoded by icd (Q5UXA4)
   enzyme: isocitrate dehydrogenase [Helicobacter pylori], encoded by icd (B2ZP83)
   enzyme: isocitrate dehydrogenase [Escherichia coli], encoded by icd (b1136); cofactors: Mn2+; inhibited by 3-oxalomalate (competitive), oxaloacetate (competitive), glyoxylate (competitive), phenylglyoxal, phosphoenolpyruvate (allosteric); located in cytosol
   enzyme: NADP-dependent isocitrate dehydrogenase [Saccharomyces cerevisiae], encoded by IDP2 (YLR174W); inhibited by 2-oxoglutarate (competitive)
   enzyme: isocitrate dehydrogenase [Mycobacterium tuberculosis], encoded by icd1 (Rv3339c); cofactors: Zn2+, Mg2+
   enzyme: isocitrate dehydrogenase [Chlorobium limicola], encoded by idh (Q8L0X8); cofactors: NADPH; inhibited by oxaloacetate (competitive)
8. acetyl-CoA + NADH + H+ <=> acetaldehyde + coenzyme A + NAD+ (EC 1.2.1.10; ACETALD-DEHYDROG-RXN)
   enzyme: acylating aldehyde dehydrogenase [Pseudomonas putida], encoded by todI (Q51949)
   enzyme: acetaldehyde dehydrogenase [Clostridium acetobutylicum], encoded by adhE (CA_P0162)
   enzyme: acetaldehyde dehydrogenase [Escherichia coli], encoded by adhE (b1241); cofactors: Fe2+; activated by a thiol, 3-pyridinecarboxaldehyde adenine dinucleotide, NAD+; inhibited by AMP (competitive), guaiacol, ADP-D-ribose, benzaldehyde (competitive), AMP; located in cytosol
   enzyme: acetaldehyde dehydrogenase (acetylating) [Salmonella enterica], encoded by eutE (STM2463)
   enzyme: acetaldehyde dehydrogenase (acetylating) [Escherichia coli], encoded by mhpF (b0351); inhibited by acetaldehyde (competitive); located in cytosol
   enzyme: acetaldehyde dehydrogenase [Chlamydomonas reinhardtii], encoded by ADH1 (A8JI07); located in chloroplast
   enzyme: acetaldehyde dehydrogenase [Escherichia coli], encoded by eutE (b2455); located in cytosol
   enzyme: acetaldehyde dehydrogenase, gene not recorded
   enzyme: aldehyde dehydrogenase, gene not recorded
   enzyme: acetaldehyde dehydrogenase (acylating) [Pseudomonas sp. CF600], encoded by dmpF (Q52060)
   enzyme: acetaldehyde dehydrogenase (acetylating) [Bilophila wadsworthia], encoded by adhE (HMPREF0179_00640)
   enzyme: acetaldehyde dehydrogenase [Pseudomonas putida], encoded by cmtH
   follows step 2
9. acetaldehyde + NADH + H+ <=> ethanol + NAD+ (EC 1.1.1.1; ALCOHOL-DEHYDROG-RXN)
   enzyme: alcohol dehydrogenase, gene not recorded
   enzyme: alcohol dehydrogenase [Clostridium acetobutylicum], encoded by adhE (CA_P0162)
   enzyme: ethanol dehydrogenase [Corynebacterium glutamicum], encoded by fadH (Q8NTI8); activated by Zn2+; inhibited by EDTA
   enzyme: alcohol dehydrogenase [Saccharomyces cerevisiae], encoded by ADH5 (YBR145W)
   enzyme: alcohol dehydrogenase [Zea mays], encoded by ADH1 (P00333)
   enzyme: alcohol dehydrogenase [Chlamydomonas reinhardtii], encoded by ADH1 (A8JI07); located in chloroplast
   enzyme: ethanol dehydrogenase [Saccharomyces cerevisiae], encoded by ADH1 (YOL086C), ADH3 (YMR083W), ADH2 (YMR303C)
   enzyme: ethanol:NAD+ oxidoreductase [Homo sapiens], encoded by ADH1B (P00325); inhibited by N-isopropylformamide, a sulfoxide, 4-methylpyrazole
   enzyme: ethanol dehydrogenase, gene not recorded
   enzyme: ethanol dehydrogenase [Ralstonia eutropha], encoded by furX (Q46UZ9)
   enzyme: NAD-dependent alcohol dehydrogenase [Streptococcus mutans], encoded by adhE (P72480)
   enzyme: ethanol dehydrogenase [Escherichia coli], encoded by adhE (b1241); cofactors: Fe2+; activated by 3-pyridinecarboxaldehyde adenine dinucleotide, NAD+, a thiol; inhibited by AMP, ADP-D-ribose, AMP (competitive), guaiacol, benzaldehyde (competitive); located in cytosol
   enzyme: alcohol dehydrogenase [Solanum tuberosum], encoded by ADH1 (P14673)
   enzyme: ethanol dehydrogenase [Escherichia coli], encoded by adhP (b1478); inhibited by 4-methylpyrazole (noncompetitive), pyrazole (noncompetitive); located in cytosol
   enzyme: alcohol dehydrogenase, gene not recorded; inhibited by pyrazole
   enzyme: alcohol dehydrogenase [Pisum sativum], encoded by adh (P12886)
   enzyme: alcohol dehydrogenase [Nicotiana tabacum], encoded by ADH2 (Q6IVK8)
   enzyme: alcohol dehydrogenase [Salmonella enterica], encoded by eutG
10. phosphate + acetyl-CoA <=> acetyl phosphate + coenzyme A (EC 2.3.1.8; PHOSACETYLTRANS-RXN)
   enzyme: phosphotransacetylase [Lactobacillus sanfranciscensis], encoded by pta (Q9F1X6)
   enzyme: phosphotransacetylase [Clostridium acetobutylicum], encoded by pta (CA_C1742); activated by K+, ammonium; inhibited by Na+
   enzyme: phosphate acetyltransferase [Escherichia coli], encoded by pta (b2297); activated by phosphoenolpyruvate, pyruvate; inhibited by NADH (noncompetitive), pyruvate, NADPH (noncompetitive), phosphoenolpyruvate, ATP (noncompetitive), ADP (noncompetitive); located in cytosol
   enzyme: phosphotransacetylase, gene not recorded; cofactors: K+; inhibited by phosphate, Na+, sulfate, arsenate
   enzyme: phosphate acetyltransferase [Mycoplasma pneumoniae], encoded by pta (MPN_428); located in cytosol
   enzyme: phosphotransacetylase, gene not recorded
   enzyme: phosphate acetyltransferase [Paracoccus denitrificans], encoded by pta (P39197)
   enzyme: phosphate acetyltransferase, gene not recorded
   enzyme: phosphate acetyltransferase [Roseovarius nubinhibens], encoded by pta (A3SR26)
   enzyme: phosphate acetyltransferase [Escherichia coli], encoded by eutD (b2458); activated by pyruvate; located in cytosol
   enzyme: phosphate acetyltransferase [Chlamydomonas reinhardtii], encoded by PAT2 (A8IZZ9); located in chloroplast
   enzyme: phosphate acetyltransferase [Thermotoga maritima], encoded by pta (TM_1130); activated by Mg2+, ammonium chloride; inhibited by ammonium sulfate; located in cytosol
   enzyme: phosphate acetyltransferase [Salmonella enterica], encoded by pduL (STM2047)
   enzyme: phosphate acetyltransferase [Clostridium kluyveri], encoded by pta (A5N801)
   enzyme: phosphate acetyltransferase [Methanosarcina thermophila], encoded by pta; located in plasma membrane
   follows step 2
11. ADP + acetyl phosphate <=> ATP + acetate (EC 2.7.2.15, 2.7.2.1; ACETATEKIN-RXN)
   enzyme: acetate kinase [Salmonella enterica], encoded by eutP (STM2469), eutQ (STM2468)
   enzyme: acetate kinase, gene not recorded
   enzyme: acetate kinase [[Clostridium] sticklandii], encoded by ackA (E3PRH0)
   enzyme: acetate kinase [Escherichia coli], encoded by purT (b1849); located in cytosol
   enzyme: acetate kinase [Thermotoga maritima], encoded by ackA (TM_0274); cofactors: Mn2+; located in cytosol
   enzyme: acetate kinase [Clostridium acetobutylicum], encoded by ackA (CA_C1743); cofactors: Mn2+; inhibited by p-hydroxymercuribenzoate, Hg2+
   enzyme: acetate kinase, gene not recorded (protein Ack); cofactors: Mg2+; inhibited by phenylglyoxal, diethylpyrocarbonate
   enzyme: acetate kinase, gene not recorded; activated by Mg2+ (allosteric)
   enzyme: acetate kinase [Escherichia coli], encoded by ackA (b2296); cofactors: Mg2+; inhibited by p-chloromercuribenzoate; located in cytosol
   enzyme: acetate kinase [Chlamydomonas reinhardtii], encoded by ACK1 (A8J000); located in chloroplast
   enzyme: acetate kinase [Clostridium kluyveri], encoded by ackA (CKL_1391)
   enzyme: acetate kinase [Mycoplasma pneumoniae], encoded by ackA (MPN_533); located in cytosol
   enzyme: acetate kinase [Methanosarcina thermophila], encoded by ack
12. oxaloacetate + NADH + H+ <=> (S)-malate + NAD+ (EC 1.1.1.37; MALATE-DEH-RXN)
   enzyme: malate dehydrogenase [Arabidopsis thaliana], encoded by AT5G09660 (At5g09660), AT1G53240 (At1g53240), AT2G22780 (At2g22780)
   enzyme: malate dehydrogenase (NAD-linked) [Methylobacterium extorquens], encoded by mdh (MexAM1_META1p1537)
   enzyme: malate dehydrogenase (NAD) [Arabidopsis thaliana], encoded by At3G47520 (At3g47520); located in chloroplast
   enzyme: malate dehydrogenase (NAD) [Medicago sativa], encoded by cMDH (O48905); located in cytosol
   enzyme: malate dehydrogenase [Sus scrofa], encoded by MDH1 (P11708)
   enzyme: malate dehydrogenase [Mytilus trossulus], encoded by cmdh (Q3S893)
   enzyme: malate dehydrogenase [Mycobacterium tuberculosis], encoded by mdh (Rv1240)
   enzyme: malate dehydrogenase [Homo sapiens], encoded by MDH1 (P40925)
   enzyme: malate dehydrogenase (NAD), gene not recorded
   enzyme: malate dehydrogenase [Triticum aestivum], encoded by cyMDH (A3KLL4); located in cytosol
   enzyme: malate dehydrogenase [Escherichia coli], encoded by mdh (b3236); located in membrane, cytosol
   enzyme: malate dehydrogenase, gene not recorded
   enzyme: malate dehydrogenase [Homo sapiens], encoded by MDH2 (P40926); located in mitochondrial lumen
   follows step 3
13. (S)-malate <=> fumarate + H2O (EC 4.2.1.2; FUMHYDR-RXN)
   enzyme: fumarase [Helicobacter pylori], encoded by fumC (HP_1325)
   enzyme: fumarase B [Escherichia coli], encoded by fumB (b4122); inhibited by superoxide
   enzyme: fumarase [Escherichia coli], encoded by fumD (b1675), fumE (b2929); located in cytosol
   enzyme: fumarase, gene not recorded
   enzyme: fumarase [Arabidopsis thaliana], encoded by FUM2 (At5g50950); located in cytosol
   enzyme: fumarase [Ascaris suum], encoded by AY296131 (Q7Z1D9); inhibited by NAD+ (competitive), meso-tartrate (competitive), ATP (competitive)
   enzyme: fumarate hydratase [Homo sapiens], encoded by FH (P07954)
   enzyme: fumarase C [Escherichia coli], encoded by fumC (b1611); inhibited by citrate (competitive), tungstate (competitive); located in cytosol
   enzyme: fumarate hydratase, gene not recorded
   enzyme: fumarase A [Escherichia coli], encoded by fumA (b1612); cofactors: a [4Fe-4S] iron-sulfur cluster; inhibited by superoxide, 2-hydroxy-3-nitropropionate, Ag+, Cd2+, Zn2+, Hg2+
   enzyme: fumarase [Mycobacterium tuberculosis], encoded by fumC (Rv1098c)
14. a menaquinol [out] + fumarate <=> a menaquinone [out] + succinate (EC 1.3.5.1; R601-RXN)
   enzyme: fumarate reductase [Escherichia coli], encoded by frdA (b4154) + frdB (b4153) + frdC (b4152) + frdD (b4151); cofactors: a [2Fe-2S] iron-sulfur cluster, a [3Fe-4S] iron-sulfur cluster, a [4Fe-4S] iron-sulfur cluster, FAD; inhibited by malonate (competitive), pentachlorophenol (competitive), a ubiquinol analogue (competitive), a 2-alkyl-dinitrophenol derivative (competitive), oxaloacetate, 2-n-heptyl-4-hydroxyquinoline-N-oxide (noncompetitive), a 2-alkyl-dinitrophenol derivative (noncompetitive); located in inner membrane (sensu Gram-negative Bacteria), cytosol
   enzyme: fumarate reductase [Helicobacter pylori], encoded by frdC (HP_0193) + frdA (HP_0192) + frdB (HP_0191)
15. H+ + formate => CO2 + H2 (FHLMULTI-RXN)
   enzyme: formate hydrogenlyase complex [Escherichia coli], encoded by fdhF (b4079) + hycE (b2721) + hycB (b2724) + hycG (b2719) + hycF (b2720) + hycC (b2723) + hycD (b2722); located in inner membrane (sensu Gram-negative Bacteria), periplasm (sensu Gram-negative Bacteria), cytosol
   follows step 2
16. pyruvate + NADH + H+ <=> (R)-lactate + NAD+ (EC 1.1.1.28; DLACTDEHYDROGNAD-RXN)
   enzyme: D-lactate dehydrogenase [Chlamydomonas reinhardtii], encoded by LDH1 (B0LUZ5)
   enzyme: D-lactate dehydrogenase, gene not recorded (protein D-lactate dehydrogenase subunit); inhibited by arsenate, Mg2+, hydroxylamine, ATP, 2,4-dinitrophenol, EDTA, azide
   enzyme: D-lactate dehydrogenase [Leuconostoc mesenteroides], encoded by D-ldh (P51011)
   enzyme: D-lactate dehydrogenase [Lactobacillus plantarum], encoded by ldhD (lp_2057); cofactors: NAD+
   enzyme: D-lactate dehydrogenase [Escherichia coli], encoded by ldhA (b1380); activated by 2-oxobutanoate, pyruvate (allosteric); inhibited by ATP, oxamate (mixed); located in cytosol
   enzyme: D-lactate dehydrogenase [Enterococcus faecium], encoded by vanH (Q7B609)
   follows step 1

Genes (95): pykF, pyk, PKLR, pykA, PKM2, PF1188, pfl, pflB, tdcE, PFL1, PPC3, ppcA, ppc, pep1, gltA, gltA2, CS, aarA, CIT3, prpC, citZ, CSY4, ACO2, Aco, acnB, ACO1, acn, acnA, cICDH, IDH2, icd, IDH1, IDP2, icd1, idh, todI, adhE, eutE, mhpF, ADH1, dmpF, cmtH, fadH, ADH5, ADH1B, ADH3, furX, adhP, adh, ADH2, eutG, pta, eutD, PAT2, pduL, eutP, ackA, purT, ACK1, eutQ, ack, AT5G09660, mdh, At3G47520, cMDH, MDH1, cmdh, AT1G53240, cyMDH, AT2G22780, MDH2, fumC, fumB, fumD, FUM2, AY296131, FH, fumE, fumA, frdA, frdB, frdC, frdD, fdhF, hycE, hycB, hycG, hycF, hycC, hycD, LDH1, D-ldh, ldhD, ldhA, vanH

Identifier: FERMENTATION-PWY
Synonyms: fermentation
Pathway class: Fermentation to Short-Chain Fatty Acids; Pyruvate Fermentation to Ethanol
Sub-pathways: ethanol degradation I; acetate and ATP formation from acetyl-CoA I; pyruvate fermentation to ethanol I
Expected taxonomic range: Fungi; Bacteria
Key reactions: pyruvate formate-lyase
References: PMID 2661531

Summary:
Fermentation produces energy in an anaerobic environment via substrate level phosphorylation. The electron donor is an organic compound and the electron acceptor is another organic compound of lower energy content.
